puromycin biosynthesis protein Pur4
KEGG ortholog K12630
Symbol: pur4
EC: 2.-.-.-

Reactions catalysed:
* 3'-Keto-3'-deoxy-AMP <=> 3'-Amino-3'-deoxy-AMP (R05670)

Pathways:
* Biosynthesis of various antibiotics (map00998)
* Metabolic pathways (map01100)
* Biosynthesis of secondary metabolites (map01110)

Modules:
* Puromycin biosynthesis, ATP => puromycin (M00889)

References:
* Tercero JA et al. The biosynthetic pathway of the aminonucleoside antibiotic puromycin, as deduced from the molecular analysis of the pur cluster of Streptomyces alboniger. J Biol Chem 271:1579-90 (1996) PMID:8576156
